3-aminothioacridone
organism not stated, Comparative Toxicogenomics Database, MeSH C479067

3-aminothioacridone results in decreased activity of protein:
- CDK4 (PMID 12941380)
